Regulated entity: INO80 complex
Type: complex
Organism: Homo sapiens
Identifier: SIGNOR-C498
Members: ACTL6A, TFPT, YY1, INO80D, NFRKB, INO80C, INO80E, MCRS1, INO80B, ACTR8, ACTR5, INO80, RUVBL2, RUVBL1, UCHL5

Curated causal relations that act on it:
ACTL6A (Actin-like protein 6A) is a component of INO80 complex (complex).
  Evidence (PMID 25016522; Homo sapiens): Here, we have systematically investigated the involvement of the catalytic subunit of the human INO80 complex during unchallenged replication and under replication stress by following the effects of its depletion on cell survival, S-phase checkpoint activation, the fate of individual replication forks, and the consequences of fork collapse. We report that INO80 was specifically needed for efficient replication elongation, while it was not required for initiation of replication.

ACTR5 (Actin-related protein 5) is a component of INO80 complex (complex).
  Evidence (PMID 25016522; Homo sapiens): Here, we have systematically investigated the involvement of the catalytic subunit of the human INO80 complex during unchallenged replication and under replication stress by following the effects of its depletion on cell survival, S-phase checkpoint activation, the fate of individual replication forks, and the consequences of fork collapse. We report that INO80 was specifically needed for efficient replication elongation, while it was not required for initiation of replication.

ACTR8 (Actin-related protein 8) is a component of INO80 complex (complex).
  Evidence (PMID 25016522; Homo sapiens): Here, we have systematically investigated the involvement of the catalytic subunit of the human INO80 complex during unchallenged replication and under replication stress by following the effects of its depletion on cell survival, S-phase checkpoint activation, the fate of individual replication forks, and the consequences of fork collapse. We report that INO80 was specifically needed for efficient replication elongation, while it was not required for initiation of replication.

INO80 (Chromatin-remodeling ATPase INO80) is a component of INO80 complex (complex).
  Evidence (PMID 25016522; Homo sapiens): Here, we have systematically investigated the involvement of the catalytic subunit of the human INO80 complex during unchallenged replication and under replication stress by following the effects of its depletion on cell survival, S-phase checkpoint activation, the fate of individual replication forks, and the consequences of fork collapse. We report that INO80 was specifically needed for efficient replication elongation, while it was not required for initiation of replication.

INO80B (INO80 complex subunit B) is a component of INO80 complex (complex).
  Evidence (PMID 25016522; Homo sapiens): Here, we have systematically investigated the involvement of the catalytic subunit of the human INO80 complex during unchallenged replication and under replication stress by following the effects of its depletion on cell survival, S-phase checkpoint activation, the fate of individual replication forks, and the consequences of fork collapse. We report that INO80 was specifically needed for efficient replication elongation, while it was not required for initiation of replication.

INO80C (INO80 complex subunit C) is a component of INO80 complex (complex).
  Evidence (PMID 25016522; Homo sapiens): Here, we have systematically investigated the involvement of the catalytic subunit of the human INO80 complex during unchallenged replication and under replication stress by following the effects of its depletion on cell survival, S-phase checkpoint activation, the fate of individual replication forks, and the consequences of fork collapse. We report that INO80 was specifically needed for efficient replication elongation, while it was not required for initiation of replication.

INO80D (INO80 complex subunit D) is a component of INO80 complex (complex).
  Evidence (PMID 25016522; Homo sapiens): Here, we have systematically investigated the involvement of the catalytic subunit of the human INO80 complex during unchallenged replication and under replication stress by following the effects of its depletion on cell survival, S-phase checkpoint activation, the fate of individual replication forks, and the consequences of fork collapse. We report that INO80 was specifically needed for efficient replication elongation, while it was not required for initiation of replication.

INO80E (INO80 complex subunit E) is a component of INO80 complex (complex).
  Evidence (PMID 25016522; Homo sapiens): Here, we have systematically investigated the involvement of the catalytic subunit of the human INO80 complex during unchallenged replication and under replication stress by following the effects of its depletion on cell survival, S-phase checkpoint activation, the fate of individual replication forks, and the consequences of fork collapse. We report that INO80 was specifically needed for efficient replication elongation, while it was not required for initiation of replication.

MCRS1 (Microspherule protein 1) is a component of INO80 complex (complex).
  Evidence (PMID 25016522; Homo sapiens): Here, we have systematically investigated the involvement of the catalytic subunit of the human INO80 complex during unchallenged replication and under replication stress by following the effects of its depletion on cell survival, S-phase checkpoint activation, the fate of individual replication forks, and the consequences of fork collapse. We report that INO80 was specifically needed for efficient replication elongation, while it was not required for initiation of replication.

NFRKB (Nuclear factor related to kappa-B-binding protein) is a component of INO80 complex (complex).
  Evidence (PMID 25016522; Homo sapiens): Here, we have systematically investigated the involvement of the catalytic subunit of the human INO80 complex during unchallenged replication and under replication stress by following the effects of its depletion on cell survival, S-phase checkpoint activation, the fate of individual replication forks, and the consequences of fork collapse. We report that INO80 was specifically needed for efficient replication elongation, while it was not required for initiation of replication.

RUVBL1 (RuvB-like 1) is a component of INO80 complex (complex).
  Evidence (PMID 25016522; Homo sapiens): Here, we have systematically investigated the involvement of the catalytic subunit of the human INO80 complex during unchallenged replication and under replication stress by following the effects of its depletion on cell survival, S-phase checkpoint activation, the fate of individual replication forks, and the consequences of fork collapse. We report that INO80 was specifically needed for efficient replication elongation, while it was not required for initiation of replication.

RUVBL2 (RuvB-like 2) is a component of INO80 complex (complex).
  Evidence (PMID 25016522; Homo sapiens): Here, we have systematically investigated the involvement of the catalytic subunit of the human INO80 complex during unchallenged replication and under replication stress by following the effects of its depletion on cell survival, S-phase checkpoint activation, the fate of individual replication forks, and the consequences of fork collapse. We report that INO80 was specifically needed for efficient replication elongation, while it was not required for initiation of replication.

TFPT (TCF3 fusion partner) is a component of INO80 complex (complex).
  Evidence (PMID 25016522; Homo sapiens): Here, we have systematically investigated the involvement of the catalytic subunit of the human INO80 complex during unchallenged replication and under replication stress by following the effects of its depletion on cell survival, S-phase checkpoint activation, the fate of individual replication forks, and the consequences of fork collapse. We report that INO80 was specifically needed for efficient replication elongation, while it was not required for initiation of replication.

UCHL5 (Ubiquitin carboxyl-terminal hydrolase isozyme L5) is a component of INO80 complex (complex).
  Evidence (PMID 25016522; Homo sapiens): Here, we have systematically investigated the involvement of the catalytic subunit of the human INO80 complex during unchallenged replication and under replication stress by following the effects of its depletion on cell survival, S-phase checkpoint activation, the fate of individual replication forks, and the consequences of fork collapse. We report that INO80 was specifically needed for efficient replication elongation, while it was not required for initiation of replication.

YY1 (Transcriptional repressor protein YY1) is a component of INO80 complex (complex).
  Evidence (PMID 25016522; Homo sapiens): Here, we have systematically investigated the involvement of the catalytic subunit of the human INO80 complex during unchallenged replication and under replication stress by following the effects of its depletion on cell survival, S-phase checkpoint activation, the fate of individual replication forks, and the consequences of fork collapse. We report that INO80 was specifically needed for efficient replication elongation, while it was not required for initiation of replication.